PHACTR3 (phosphatase and actin regulator 3)
Signalling relations curated in SPIKE. Organism: Homo sapiens.

- Interacts with: LXN (Y2H) [PMID 17145710]; EEF1G (IP) [PMID 16169070]